Organism: Mus musculus
Source: PhosphoSitePlus regulatory sites

Modified sites with a known effect (1):
- S28 phosphorylation: AIHRQHMsRMLSGGF | domain Mlf1IP | function: activity, induced | process: carcinogenesis, induced; cell growth, induced | PMID 31831854

Protein: Mlf2 (myeloid leukemia factor 2)
Protein type: Cell adhesion
UniProt: Q99KX1
